Category: PARKINSON DISEASE, LATE-ONSET
Organism: Homo sapiens
Source: DisGeNet, disease

Members (11):
1. ADH1C, ATXN2, DNAJC13, GBA1, GLUD2, MAPT, NR4A2, PRKN, SNCAIP, TBP, TMEM230